Pathway figure: Schematic depiction of the metabolic pathway followed by exogenous lactate once it crosses the blood brain barrier
Paper: Brain energy depletion in a rodent model of diffuse traumatic brain injury is not prevented with administration of sodium lactate. Ruth Prieto, et al. Brain Res. ;1404:39-49. PMC3153114, F4

Caption: Schematic depiction of the metabolic pathway followed by exogenous lactate once it crosses the blood brain barrier. Lactate is primarily taken up by neurons through the high-affinity isoform monocarboxylate-2 transporter (MCT-2), predominantly localized at the synapses (thick arrow). The isoform MCT-4, mainly found on astrocytic end-feet, has a lower affinity for lactate (thin arrow). Once in the cytosol of neurons, lactate is transported into the mitochondrial matrix by a monocarboxylate (MCT) transporter. Lactate is converted into pyruvate by mitochondrial lactate-dehydrogenase (LDH, isoforms 1 or 3), an enzyme that does not require the coenzyme NAD+. LDH 1–3 is the first enzyme of the mitochondrial oxidative pathway and supplies pyruvate to the tricarboxylic acid (TCA) cycle. Eventually lactate oxidization will yield up to 18 ATPs per molecule.
